A compound

Properties
- Formula: C6H10O4
- Exact mass: 146.0579
- Mol weight: 146.14

Classification
- Lipids > FA  Fatty acyls > FA01 Fatty Acids and Conjugates > FA0102 Branched fatty acids

Name of this compound: 3-Hydroxy-3-methyl-2-oxopentanoic acid
KEGG compound C04237
Also called: 3-Hydroxy-3-methyl-2-oxopentanoate

Cross-references
- PubChem: 6906
- ChEBI: 28710 53338
- LIPIDMAPS: LMFA01020278
- NIKKAJI: J2.747.838G
